CCDC50
Organism: Homo sapiens
Identifier: Q8IVM0
Protein name: Coiled-coil domain-containing protein 50

Regulation collected from pathway and interaction resources:
- EGFR (Epidermal growth factor receptor) inhibits CCDC50 [BEL-Large-Corpus, HPRD, PhosphoSite, SIGNOR, iPTMnet; PMID 19059208, 15951569]
- LCK (Tyrosine-protein kinase Lck) inhibits CCDC50 [HPRD, PhosphoSite, SIGNOR, iPTMnet; PMID 19059208]
- AR (Androgen receptor) regulates transcription of CCDC50 [HTRIdb; PMID 20610535]
- FOXP3 (Forkhead box protein P3) regulates transcription of CCDC50 [HTRIdb; PMID 20554955]
- Phosphorylation at Tyr217 by LCK [PhosphoSite, SIGNOR; PMID 19059208]; EGFR [PhosphoSite, SIGNOR; PMID 19059208]
- Phosphorylation at Tyr279 by LCK [PhosphoSite, SIGNOR; PMID 19059208]; EGFR [PhosphoSite, SIGNOR; PMID 19059208]
- Phosphorylation at Tyr304 by LCK [PhosphoSite, SIGNOR; PMID 19059208]; EGFR [PhosphoSite, SIGNOR; PMID 19059208]
- Phosphorylation at Tyr393 by LCK [PhosphoSite]; EGFR [PhosphoSite]
- Phosphorylation at Tyr455 by LCK [HPRD, PhosphoSite]; EGFR [HPRD, PhosphoSite]
- Phosphorylation at Tyr480 by LCK [PhosphoSite]; EGFR [PhosphoSite]
- Binding partners, no direction known: OTUD7B [IntAct, Lit-BM-17, SPIKE; PMID 18029035]; RIPK1 [HPRD, InnateDB; PMID 1802935, 18029035]; RPS3A [HPRD, SPIKE; PMID 16169070]; TNFAIP3 [HPRD, InnateDB, Lit-BM-17; PMID 18029035]; UBC [HINT, InnateDB, Lit-BM-17; PMID 18029035, 19285159, 20654576, 28190767, 32612200]

Intercellular roles and location: intracellular
NetPath pathways: Epidermal growth factor receptor (EGFR)